The positions where the Δyap1, Δzwf1, and Δglr1 mutants affect glutathione synthesis and metabolism
The Sulfilimine Analogue of Allicin, S-Allyl-S-(S-allyl)-N-Cyanosulfilimine, Is Antimicrobial and Reacts with Glutathione. Tobias Horn, et al. Antioxidants (Basel). 2020 Nov;9(11):1086. PMC7694261, S2

(A) The positions where the Δyap1, Δzwf1, and Δglr1 mutants affect glutathione synthesis and metabolism. (B) The effect due to lack of thioredoxin in the Δtrx2 mutant in compromising the reduction by thioredoxin-dependent mechanisms of protein disulfides produced under oxidative stress conditions. NADPH produced in the pentose phosphate pathway serves as a reductant for both glutathione reductase and thioredoxin reductase.
